Curated chemical-gene interactions, Comparative Toxicogenomics Database
Organism: Rattus norvegicus

The compound affects the expression of protein:
- Bglap (PMID 15261309)

The compound results in increased expression of mRNA:
- Pgr (PMID 19460436)

The compound affects the expression of mRNA:
- Tgfb3 (PMID 16797179)

Interactions in context:
- [Estradiol co-treated with the compound] promotes the reaction [NCOR1 protein binds to ESR1 protein] (PMID 19460436)
- [Estradiol co-treated with the compound] promotes the reaction [NRIP1 protein binds to ESR1 protein] (PMID 19460436)
- [Estradiol co-treated with the compound] results in decreased expression of ESR1 protein (PMID 19460436)
- the compound inhibits the reaction [Estradiol promotes the reaction [ESR1 protein binds to NCOA1 protein]] (PMID 19460436)
- the compound promotes the reaction [NCOR1 protein binds to ESR1 protein] (PMID 19460436)
- the compound inhibits the reaction [ESR2 protein binds to NCOA1 protein] (PMID 19460436)
- the compound inhibits the reaction [Estradiol results in increased expression of PGR mRNA] (PMID 19460436)

Compound: ormeloxifene (MeSH C508548)
